Caption: Working hypothesis of the CAX1/CAX3-mediated Pisignaling pathway in Arabidopsis. When Pi is limited, repression of shoot CAX1 leads to abrogated cellular Ca2+ homeostasis involving altered [Ca2+]cyt and/or misregulated compartmentation of Ca2+, which initiates the activation of a subset of shoot PSR genes. A shoot-born signal (X) is thereby generated and moves toward the root to activate the Pi transporter system, including PHT1;1, at the posttranslational level.
Paper: Vacuolar Ca2+/H+ Transport Activity Is Required for Systemic Phosphate Homeostasis Involving Shoot-to-Root Signaling in Arabidopsis. Tzu-Yin Liu, et al. Plant Physiol. 2011 Jul;156(3):1176-1189. PMC3135929, F9
Pathway figure: Working hypothesis of the CAX1/CAX3-mediated Pisignaling pathway in Arabidopsis
